Pathway figure: FA/BRCA pathway and crosstalk between FA and other DNA repair pathways
Paper: Update of the human and mouse Fanconi anemia genes. Hongbin Dong, et al. Hum Genomics. 2015;9:32. PMC4657327, Fig. 2
Possible Homo sapiens genes, matched automatically to the figure's text: RMI2, RMI1, ATR, ATM, RAD50, MRE11

Caption: FA/BRCA pathway and crosstalk between FA and other DNA repair pathways. In response to upstream DNA damage signaling (such as phosphorylation by ATR/ATM), in the FA/BRCA pathway [], the FA core complex forms––comprising FANCA (A), FANCB (B), FANCC (C), FANCE (E), FANCF (F), FANCG (G), FANCM (M), and FANCL (L) proteins, plus FAAP20, FAAP24, and FAAP100 (FAAP). This core complex binds UBE2T(T) via FANCL, which then activates FANCD2/I dimers through mono-ubiquitination. The activated FANCD2/I (D2/I) complex then translocates to DNA - damage sites and recruits downstream FA effector proteins––including BRCA1 (S), BRCA2 (D1), RAD51 (R), BRIP1 (J), PALB2 (N), RAD51C (O), SLX4 (P), and ERCC4 (Q), plus other DNA repair molecules (such as FAN1) to the lesion site to repair damage. In the FANCM/BS pathway [], the FA core complex binds to the BS complex by way of interactions between FANCM-RMI1 and TopoIIIα of the BS complex and translocates to the lesion site. In the FANCD2/ATM pathway [], in response to ionizing radiation or ICL-inducing agents, FANCD2 is phosphorylated by ATM and co-localizes with the NMR complex to repair DNA damage or cause S-phase arrest. ICL interstrand cross-links, ATR ataxia-telangiectasia-Ser/Thr-protein kinase, ATM ataxia telangiectasia mutated kinase, FAAP FA-associated proteins, FAN1 FA-associated nuclease-1, BS Bloom’s syndrome protein, RMI1/2 RecQ-mediated genomic instability protein 1/2, TopoIIIα topoisomerase IIIα, NMR the NBS1/MRE11/RAD50 complex
